Candidate Homo sapiens genes, from OCR of the figure and alias matching: ARAF, MAPK14, JAK2, NFKB1, MAP2K2, MAPK1, PTPN11, CEBPB, RAF1, IL6, MAPK12, MAP2K1, STAT3, MAPK3, KRAS, HRAS, MAPK9, NRAS, BRAF, MAPK11, MAPK10, MAPK13, MAPK8

Caption: Interleukin (IL)-6-signaling pathways with potential drug targets. Two different pathways: phosphorylation of Janus kinase 2 (JAK2), phosphorylation and dimerization of signal transducer and activator of transcription 3 (STAT3) with successive translocation of STAT3 to the nucleus, and transactivation of target genes (STATs remain in the cytoplasm until they are activated by JAK); activation of the Ras-Raf pathway, which regulates phosphorylation of mitogen-activated protein kinase (MAPK), whose substrate is nuclear factor IL-6 (NF-IL-6). Note that two different IL-6-responsive elements exist in the promoter region of the acute-phase protein genes targeted by NF-IL-6 and STAT3 (–). The numbers in red indicate the potential drug targets and are discussed in the text.
Paper: Interleukin-6 in Aging and Chronic Disease: A Magnificent Pathway. Marcello Maggio, et al. J Gerontol A Biol Sci Med Sci. ;61(6):575-584. PMC2645627, Figure 2
Pathway figure: Interleukin (IL)-6-signaling pathways with potential drug targets
